Causal activity model. Organism: Mus musculus.

1. activity of Slco1b2 [mutant phenotype: PMID 24613363]
   is causally upstream of or within step 2 (response to cation stress) [mutant phenotype: PMID 24613363]

2. response to cation stress
   methionine and choline deficient (MCD) diet to induce non-alcoholic steatohepatitis (NASH) i

3. activity of Slco1b2 [mutant phenotype: PMID 24613363]
   is causally upstream of or within step 4 (response to methionine) [mutant phenotype: PMID 24613363]

4. response to methionine
   methionine and choline deficient (MCD) diet to induce non-alcoholic steatohepatitis (NASH) i

5. activity of Slco1b2 [mutant phenotype: PMID 24613363]
   is causally upstream of or within step 6 (xenobiotic transport) [mutant phenotype: PMID 24613363]

6. xenobiotic transport
   occurs in: plasma [PMID 24613363]

7. activity of Slco1b2 [mutant phenotype: PMID 24613363]
   is causally upstream of or within response to xenobiotic stimulus [mutant phenotype: PMID 24613363]

8. activity of Slco1b2 [mutant phenotype: PMID 24613363]
   is causally upstream of or within step 9 (xenobiotic transport) [mutant phenotype: PMID 24613363]

9. xenobiotic transport
   occurs in: muscle cell [PMID 24613363]

10. activity of Slco1b2 [mutant phenotype: PMID 24613363]
   is causally upstream of or within step 11 (xenobiotic transport) [mutant phenotype: PMID 24613363]

11. xenobiotic transport
   occurs in: kidney cell [PMID 24613363]

Gene products: Slco1b2

Model: Slco1b2 mouse PMID:24613363